Ortholog: rhoptry neck protein 2
KEGG ortholog K14145
Symbol: RON2

[Pathways]
Toxoplasmosis (map05145)

[References]
Lamarque M et al. The RON2-AMA1 interaction is a critical step in moving junction-dependent invasion by apicomplexan parasites. PLoS Pathog 7:e1001276 (2011) PMID:21347343
Boothroyd JC and Dubremetz JF. Kiss and spit: the dual roles of Toxoplasma rhoptries. Nat Rev Microbiol 6:79-88 (2008) PMID:18059289
